N-Acetyl-L-glutamate (cpd00477) in ModelSEED biochemistry

formula C7H9NO5, charge -2, mass 187.0; SMILES CC(=O)N[C@@H](CCC(=O)[O-])C(=O)[O-]; InChIKey RFMMMVDNIPUKGG-YFKPBYRVSA-L

Synonyms: (2S)-2-acetamidopentanedioate; (S)-2-(acetylamino)pentanedioate; N-acetyl-L-glutamic acid; N-Acetyl-L-glutamic acid; N-acetyl-glutamic acid; NAG; acetyl-L-glu; acetyl-L-glutamate

KEGG C00624; MetaCyc ACETYL-GLU; ChEBI 44337; BiGG acglu

Formed in:
- Acetyl-CoA + L-Glutamate <=> CoA + H+ + N-Acetyl-L-glutamate (rxn00192, EC 2.3.1.1)
- L-Glutamate + N-Acetylornithine <=> Ornithine + N-Acetyl-L-glutamate (rxn01636, EC 2.3.1.35)
- 2 H+ [outside] + N-Acetyl-L-glutamate [outside] <=> 2 H+ [inside] + N-Acetyl-L-glutamate [inside] (rxn12612)
- L-Glutamate + N-Acetylornithine <=> N-Acetyl-L-glutamate + Ornithine (rxn30081)
- L-Serine + 2-Oxobutyrate => H2O + H+ + N-Acetyl-L-glutamate (rxn38863, EC 3.5.1.14)
- L-Threonine + D-Lactate => H2O + 3 H+ + N-Acetyl-L-glutamate (rxn38864, EC 3.5.1.14)
- L-Lactate + L-Threonine => H2O + 3 H+ + N-Acetyl-L-glutamate (rxn38865, EC 3.5.1.14)
- Pyruvate + L-Threonine => H2O + H+ + N-Acetyl-L-glutamate (rxn38866, EC 3.5.1.14)
- H2O [inside] + ATP [inside] + N-Acetyl-L-glutamate [inside] => ADP [inside] + Phosphate [inside] + H+ [inside] + N-Acetyl-L-glutamate [outside] (rxn56156)
Consumed in:
- ATP + N-Acetyl-L-glutamate <=> ADP + n-acetylglutamyl-phosphate (rxn01917, EC 2.7.2.8)
- ATP + H+ + N-Acetyl-L-glutamate <=> ADP + N-acetyl-L-gamma-glutamyl-phosphate (rxn12856)
- H2O + N-Acetyl-L-glutamate <=> L-Glutamate + Acetate (rxn36655, EC 3.5.1.14)